Ortholog: Enterobacteria phage tail assembly protein GT
KEGG ortholog K26971
Symbol: T

Pathways:
  Virion - Bacteriophage lambda (map03258)

Functional classification:
  KEGG Orthology (KO) > Brite Hierarchies > Viral protein families > Viral proteins
  Viral proteins > dsDNA viruses (phages) > Escherichia phage

References:
  Xu J et al. A balanced ratio of proteins from gene G and frameshift-extended gene GT is required for phage lambda tail assembly. J Mol Biol 425:3476-87 (2013) PMID:23851014
